dync1i2a (ZFIN:ZDB-GENE-060929-1086)
GO-CAM causal activity model. Organism: Danio rerio.

Annotated activities:
- dync1i2a acts causally upstream of or within mitotic spindle organization [mutant phenotype: PMID 31079899]